References for The (Enterobacterial Phage T7) Portal Protein 10 (PPP10) Family (TC 1.W.10)
============================================================

Agirrezabala, X., J. Martín-Benito, M. Valle, J.M. González, A. Valencia, J.M. Valpuesta, and J.L. Carrascosa. (2005). Structure of the connector of bacteriophage T7 at 8A resolution: structural homologies of a basic component of a DNA translocating machinery. J. Mol. Biol. 347: 895-902.
Liu, X., S. Kong, M. Shi, L. Fu, Y. Gao, and C. An. (2008). Genomic analysis of freshwater cyanophage Pf-WMP3 Infecting cyanobacterium Phormidium foveolarum: the conserved elements for a phage. Microb Ecol 56: 671-680.